Target: FRYL
Organism: Homo sapiens
Identifier: O94915
Protein name: Protein furry homolog-like

Regulation collected from pathway and interaction resources:
- FOXP3 (Forkhead box protein P3) regulates transcription of FRYL [HTRIdb; PMID 20554955]
- RUNX1 (Runt-related transcription factor 1) regulates transcription of FRYL [HOCOMOCO, PAZAR, ReMap, DoRothEA confidence B; PMID 20019798]
- Binding partners, no direction known: HOMER3 [HINT, HPRD, IntAct; PMID 33961781, 16189514]; YWHAB [DOMINO, HINT, HPRD, IntAct, SPIKE; PMID 15324660, 17353931, 33961781, 35271311]; YWHAG [HINT, IntAct, SPIKE; PMID 17353931, 33961781, 35271311]

Intercellular roles and location: intracellular, transmembrane